Pathway figure: mTOR pathway in aging
Paper: Cardiac Aging: From Molecular Mechanisms to Significance in Human Health and Disease. Dao-Fu Dai, et al. Antioxid Redox Signal. 2012 Jun 15;16(12):1492-1526. PMC3329953, F8
Possible Homo sapiens genes, matched automatically to the figure's text: GSK3B, TSC1, TSC2, RHEB, MLST8, MTOR, EIF4E, EEF2
Possible Mus musculus genes, matched automatically to the figure's text: Gsk3b, Tsc1, Tsc2, Rheb, Mlst8, Mtor, Eif4e, Eef2

Caption: mTOR pathway in aging. A simplified diagram of key nutrient signaling inputs to mTOR and key targets of TORC1 phosphorylation (4EBP1 and S6K1 (also known as p70S6K). mTOR, mammalian target of rapamycin; TORC, target of rapamycin complex.
